Compound: Patuletin
KEGG compound C10118
Also called: Quercetagetin 6-methyl ether

Properties:
- Formula: C16H12O8
- Exact mass: 332.0532
- Mol weight: 332.26

Classification:
- Lipids > PK  Polyketides > PK12 Flavonoids > PK1211 Flavones and Flavonols
- Phytochemical compounds > Flavonoids > Flavonoids > Flavonols

Cross-references:
- CAS: 519-96-0
- PubChem: 12304
- ChEBI: 75164
- LIPIDMAPS: LMPK12112986
- KNApSAcK: C00004680
- J-GLOBAL: J11.683A
